Operon: pdeL
Species: Escherichia coli K-12 MG1655
Database: RegulonDB 14.5
Location: 332371-333459, forward strand
Promoter sequences: the transcription start is the capital letter

Genes in order:
1. pdeL (b0315): DNA-binding transcriptional regulator/c-di-GMP phosphodiesterase PdeL

Transcription units:
- pdeL, from promoter pdeLp1 (sigma70), start -332 from pdeL, sequence ctatgtgtttatgagggagaggtattttcagttgatctggattgttaaattcatataatgCgcctttgctcatgaatggat; repressed by Cra. Weak evidence, PMID 16115199.
- pdeL, from promoter pdeLp2 (sigma70), start -498 from pdeL, sequence tttattgaatgttttaaatattgtttttattggcattgctataatattggttatcatttgCtgaatggattcagtcttaat; activated by PdeL. Weak evidence, PMID 16115199.
- pdeL, from promoter pdeLp3 (sigma70), start -328 from pdeL, sequence gtgtttatgagggagaggtattttcagttgatctggattgttaaattcatataatgcgccTttgctcatgaatggatgcca. Weak evidence, PMID 16115199.
